Organisms with evidence: Petunia x hybrida, Arabidopsis thaliana
Source: PlantCyc 17.0

Steps:
1. phosphoenolpyruvate + D-erythrose 4-phosphate + H2O <=> 3-deoxy-D-arabino-heptulosonate 7-phosphate + phosphate (EC 2.5.1.54)
   enzyme: 3-deoxy-7-phosphoheptulonate synthase [Arabidopsis thaliana], encoded by DHS2 (AT4G33510); evidence: PMID 1681544. Note: The cDNA encoding 3-deoxy-D-arabino-heptulosonate 7-phosphate synthase (DHS2) was identified and isolated from Arabidopsis thaliana. The molecular function was confirmed by functional complementation of DHS deficient yeast mutants. The enzyme catalyzes the first committed step in the biosynthesis of aromatic amino acids, i.e. the condensation of phosphoenolpyruvate and erythrose 4-phosphate to yield 3-deoxy-D-arabino-heptulosonate 7-phosphate (DAHP). In contrast to the other gene encoding 3-deoxy-D-arabino-heptulosonate 7-phosphate synthase in Arabidopsis DHS1, DHS2 was not induced in response to wounding and bacterial pathogens (Pseudomonas syringae) indicating distinct physiological roles.
   enzyme: 3-deoxy-7-phosphoheptulonate synthase [Arabidopsis thaliana], encoded by DHS1 (AT4G39980); evidence: PMID 1681544, 12177500. Note: The cDNA encoding 3-deoxy-D-arabino-heptulosonate 7-phosphate synthase (DHS1) was identified and isolated from Arabidopsis thaliana. The molecular function was confirmed by functional complementation of DHS deficient yeast mutants and recombinant expression in E. coli. The enzyme catalyzes the first committed step in the biosynthesis of aromatic amino acids, i.e. the condensation of phosphoenolpyruvate and erythrose 4-phosphate to yield 3-deoxy-D-arabino-heptulosonate 7-phosphate (DAHP). DHS1 was induced in response to wounding and bacterial pathogens (Pseudomonas syringae) whereas the other gene encoding 3-deoxy-D-arabino-heptulosonate 7-phosphate synthase in Arabidopsis, i.e. DHS2 was not indicating distinct physiological roles.
2. 3-deoxy-D-arabino-heptulosonate 7-phosphate => 3-dehydroquinate + phosphate (EC 4.2.3.4)
   no enzyme is linked to this step in the database
3. 3-dehydroquinate <=> H2O + 3-dehydroshikimate (EC 4.2.1.10)
   enzyme: dehydroquinate dehydratase [Arabidopsis thaliana], encoded by AT3G06350; evidence: PMID 16784230, 18633119, 18431481. Note: DHQ-SDH is a multifunctional enzyme. The enzyme atalyzes two consecutive reactions in the shikimate biosynthesis pathway, transforming 3-dehydroquinate (DQ) to 3-dehydroshikimate (DHS) and then to shikimate. In addition, the enzyme can catalyze the oxidation of 3-dehydroshikimate to 3,5-didehydroshikimate, which immidiately and spontaneously rearranges to form gallate [PMID 21279669]. The enzyme has been co-crystalized with a few different substrates to elucidate its structure and bifunctional behavior [PMID 16784230]. These studies reveal that the enzyme has a concave architecture that places the active sites for the two different enzymatic activities in a face-to-face arrangement. Two compounds associated with the first reaction DQ and DHS can be siphoned off into quinate metabolic pathways. While quinates may act as important anti-herbivory and cell wall precursor compounds, it is likley important for plants to maintain a constant flux through the shikimate pathway. The bifunctional nature of this enzyme may promote that outcome by creating a higher effective concentration of DHS at the shikimate dehydrogenase active site, thus reducing the tendency for DHS to exit the chorismate biosynthetic pathway. A series of single amino-acid change shikimate dehydrogenase active site mutants were tested in vitro to better understand this phenomenon [PMID 16784230]. The dehydroquinate dehydratase activity was not extensively characterized, but, when DQ was added to the DHQ-SDH crystal, it led to the formation of a Lys-241-dehydroshikimate Schiff base in the dehydroquinate dehydratase active site. This protein is localized to the cholorplast and may be present in the stroma. Studies on DHQ-SDH were performed using a truncated version of the protein lacking the first 88-amino acids of the full-length protein. They are predicted to serve as the N-terminal transit peptide directing this protein to the chloroplast [PMID 16784230].
4. H+ + 3-dehydroshikimate + NADPH => shikimate + NADP+ (EC 1.1.1.25)
   enzyme: shikimate dehydrogenase [Arabidopsis thaliana], encoded by AT3G06350; evidence: PMID 16784230, 18633119, 18431481. Note: DHQ-SDH is a multifunctional enzyme. The enzyme atalyzes two consecutive reactions in the shikimate biosynthesis pathway, transforming 3-dehydroquinate (DQ) to 3-dehydroshikimate (DHS) and then to shikimate. In addition, the enzyme can catalyze the oxidation of 3-dehydroshikimate to 3,5-didehydroshikimate, which immidiately and spontaneously rearranges to form gallate [PMID 21279669]. The enzyme has been co-crystalized with a few different substrates to elucidate its structure and bifunctional behavior [PMID 16784230]. These studies reveal that the enzyme has a concave architecture that places the active sites for the two different enzymatic activities in a face-to-face arrangement. Two compounds associated with the first reaction DQ and DHS can be siphoned off into quinate metabolic pathways. While quinates may act as important anti-herbivory and cell wall precursor compounds, it is likley important for plants to maintain a constant flux through the shikimate pathway. The bifunctional nature of this enzyme may promote that outcome by creating a higher effective concentration of DHS at the shikimate dehydrogenase active site, thus reducing the tendency for DHS to exit the chorismate biosynthetic pathway. A series of single amino-acid change shikimate dehydrogenase active site mutants were tested in vitro to better understand this phenomenon [PMID 16784230]. The dehydroquinate dehydratase activity was not extensively characterized, but, when DQ was added to the DHQ-SDH crystal, it led to the formation of a Lys-241-dehydroshikimate Schiff base in the dehydroquinate dehydratase active site. This protein is localized to the cholorplast and may be present in the stroma. Studies on DHQ-SDH were performed using a truncated version of the protein lacking the first 88-amino acids of the full-length protein. They are predicted to serve as the N-terminal transit peptide directing this protein to the chloroplast [PMID 16784230].
5. shikimate + ATP => H+ + shikimate 3-phosphate + ADP (EC 2.7.1.71)
   enzyme: shikimate kinase [Arabidopsis thaliana], encoded by SK2 (AT4G39540); evidence: PMID 19057671. Note: SK2 is one of two shikimate kinases from Arabidopsis thaliana that phosphorylate shikimate. As part of the shikimate pathway, these enzymes help to move carbon from primary metabolism to a broad range of secondary metabolites important for plant growth, development, and survival under stress. Although they have relatively similar enzymatic activities, SK1 and SK2 expression patterns are different with SK1 transcripts being expressed most highly in mature embryos and senescing leaves while SK2 transcripts are expressed throughout vegetative development and early on during embryogenesis. In addition, SK1 transcripts rise during heat stress and recovery, whereas SK2 has higher levels of transcripts following innoculation with spores of Phytophthora infestans. It is believed that this protein is found in the chloroplast based on the presence of a putative N-terminal transit peptide and based on the observation that shikimate kinases from spinach and tomato are targeted to the chloroplast [PMID 16667533, 1338949, 19057671].
   enzyme: shikimate kinase [Arabidopsis thaliana], encoded by SK1 (AT2G21940); evidence: PMID 19057671. Note: SK1 is one of two shikimate kinases from Arabidopsis thaliana that phosphorylate shikimate. As part of the shikimate pathway, these enzymes help to move carbon from primary metabolism to a broad range of secondary metabolites important for plant growth, development, and survival under stress. Although they have relatively similar enzymatic activities, SK1 and SK2 expression patterns are different with SK1 transcripts being expressed most highly in mature embryos and senescing leaves while SK2 transcripts are expressed throughout vegetative development and early on during embryogenesis. In addition, SK1 transcripts rise during heat stress and recovery, whereas SK2 has higher levels of transcripts following innoculation with spores of Phytophthora infestans. It is believed that this protein is found in the chloroplast based on the presence of a putative N-terminal transit peptide and based on the observation that shikimate kinases from spinach and tomato are targeted to the chloroplast [PMID 16667533, 1338949, 19057671].
6. shikimate 3-phosphate + phosphoenolpyruvate <=> 5-enolpyruvoyl-shikimate 3-phosphate + phosphate (EC 2.5.1.19)
   enzyme: 3-phosphoshikimate 1-carboxyvinyltransferase [Arabidopsis thaliana], encoded by EPSP (AT2G45300); evidence: PMID 3481024. Note: The gene encoding 5-enolpyruvylshikimate-3-phosphate synthase has been identified and partially characterized in Arabidopsis thaliana. Its molecular function to catalyze the condensation of phosphoenolpyruvate with shikimate 3-phosphate to yield 5-enolpyruvylshikimate 3-phosphate (EPSP) has been shown by glyphosate tolerance gained in Arabidopsis through overexpression of the gene.
7. 5-enolpyruvoyl-shikimate 3-phosphate => phosphate + chorismate (EC 4.2.3.5)
   no enzyme is linked to this step in the database

Genes (6): DHS2, DHS1, AT3G06350, SK2, SK1, EPSP

Pathway name: chorismate biosynthesis I

Identifier: ARO-PWY
Pathway class: Chorismate Biosynthesis
Sub-pathways: chorismate biosynthesis from 3-dehydroquinate; 3-dehydroquinate biosynthesis I
Linked pathways: D-erythrose 4-phosphate -> pentose phosphate pathway (non-oxidative branch) I
Expected taxonomic range: Euglenozoa; Chlorophyta; Rhodophyta; Basidiomycota; Bacillariophyta; Ascomycota; Apicomplexa; Viridiplantae; Bacteria
References: PMID 2279393, 16963634, 17348836, 2824247

Summary:
Chorismate is an important intermediate that leads to the biosyntrhesis of several essential metabolites, including the aromatic amino acids L-phenylalanine, L-tyrosine and L-tryptophan, vitamins E and K, ubiquinone and certain siderophores [PMID 4200844, 2279393]. In this pathway, which is often referred to as the shikimate pathway, chorismate is synthesized from the central metabolite D-erythrose 4-phosphate. The pathway is found in prokaryotes (mostly bacteria) and several eukaryotes, including ascomycete fungi, apicomplexans, plants and algae [PMID 16963634]. The presence of the pathway in many parasites and pathogens, but not in metazoa, makes it a prime drug target [PMID 17348836]. The broad-spectrum systemic herbicide glyphosate, which is used to kill weeds (known best under the tradename Roundup) is an inhibitor of the enzyme 5-enolpyruvylshikimate-3-phosphate synthase (EC 2.5.1.19), which catalyzes a reaction in the pathway (the condensation of shikimate 3-phosphate and phosphoenolpyruvate to form 5-enolpyruvoyl-shikimate 3-phosphate). The organization and structure of the shikimate pathway enzymes varies between taxonomic groups [PMID 2824247], with a differential distribution of fused genes. In most prokaryotes the seven shikimate pathway enzymes are encoded as separate polypeptides. The plant enzymes (which are nucleus encoded, but assumed to function within the plastid) are also encoded as separate polypeptides, with the exception of AroD and AroE that have fused to a single bifunctional polypeptide. In contrast, all fungi, as well as the apicomplexan Toxoplasma gondii, possess a pentafunctional supergene which includes conserved domains homologous to the genes (in fusion order) AroB, AroA, AroL/K, AroD, and AroE [PMID 2825635, 14711585]. In Escherichia coli, the first reaction in the pathway is catalyzed by three separate enzymes, each of which is subject to feedback inhibition by one of the three amino acids that are synthesized from chorismate - L-phenylalanine, L-tyrosine and L-tryptophan. The enzyme subject to regulation by tryptophan (encoded by aroH) cannot be inhibited more than 60 percent, ensuring that sufficient enzymatic activity is present to permit synthesis of the other four metabolites synthesized from chorismate even in the presence of all three amino acids.
